ModelSEED biochemistry: EC 1.17.1

47 reactions.

NADPH + H+ + dTDP 1-ester with (6R)-5,6-dihydro-4-hydroxy-6-methyl-5-oxo-2H-pyran <=> NADP + dTDP-4-oxo-2,6-dideoxy-D-glucose
  R06430, rxn04292; EC 1.17.1.-; KEGG R06430; MetaCyc RXN-12405; also called NAD(P)H-dependent TDP-3,4-diketo-2,6-dideoxy-D-glucose 3-ketoreductase; dTDP-3,4-diketo-2,6-dideoxy-D-glucose 3-ketoreductase
H2O + H+ + NAD-P-OR-NOP + NDP-4-dehydro-26-dideoxy-D-glucose <=> NADH-P-OR-NOP + NDP-4-dehydro-6-deoxy-D-glucose
  NDP-4-dehydro-6-deoxy-alpha-D-glucose 2,3-dehydratase, rxn22296; EC 1.17.1.-; MetaCyc RXN-11991; not balanced as written (CI:-2)
dTDP-4-oxo-2,6-dideoxy-alpha-D-glucose + NAD-P-OR-NOP <=> H+ + dTDP 1-ester with (6R)-5,6-dihydro-4-hydroxy-6-methyl-5-oxo-2H-pyran + NADH-P-OR-NOP
  NAD(P)H-dependent TDP-3,4-diketo-2,6-dideoxy-D-glucose 3-ketoreductase, rxn22871; EC 1.17.1.-; MetaCyc RXN-12405; also called dTDP-3,4-diketo-2,6-dideoxy-D-glucose 3-ketoreductase
dTDP-4-dehydro-2,6-dideoxy-alpha-D-allose + NAD-P-OR-NOP <=> H+ + dTDP 1-ester with (6R)-5,6-dihydro-4-hydroxy-6-methyl-5-oxo-2H-pyran + NADH-P-OR-NOP
  dTDP-(2R,6S)-6-hydroxy-2-methyl-3-oxo-3,6-dihydro-2H-pyran-4-olate 3-ketoreductase (dTDP-4-dehydro-2,6-dideoxy-alpha-D-allose-forming), rxn23261; EC 1.17.1.-; MetaCyc RXN-12940
2 H2O + NADP + 2-Oxepin-2(3H)-ylideneacetyl-CoA <=> NADPH + 2 H+ + 3-Oxo-5,6-dehydrosuberyl-CoA
  RXN0-6511.c, rxn26414; EC 1.17.1.-; MetaCyc RXN0-6511
NAD + dTDP-4-oxo-2,6-dideoxy-alpha-D-glucose <=> NADH + H+ + dTDP 1-ester with (6R)-5,6-dihydro-4-hydroxy-6-methyl-5-oxo-2H-pyran
  NAD(P)H-dependent TDP-3,4-diketo-2,6-dideoxy-D-glucose 3-ketoreductase, rxn37161; EC 1.17.1.-; dG'0 2.2 +/- 0.4 kcal/mol (eQuilibrator); MetaCyc RXN-12405; also called dTDP-3,4-diketo-2,6-dideoxy-D-glucose 3-ketoreductase
NADP + dTDP-4-dehydro-2,6-dideoxy-alpha-D-allose <=> NADPH + H+ + dTDP 1-ester with (6R)-5,6-dihydro-4-hydroxy-6-methyl-5-oxo-2H-pyran
  dTDP-(2R,6S)-6-hydroxy-2-methyl-3-oxo-3,6-dihydro-2H-pyran-4-olate 3-ketoreductase (dTDP-4-dehydro-2,6-dideoxy-alpha-D-allose-forming), rxn37170; EC 1.17.1.-; dG'0 2.2 +/- 0.4 kcal/mol (eQuilibrator); MetaCyc RXN-12940
NAD + dTDP-4-dehydro-2,6-dideoxy-alpha-D-allose <=> NADH + H+ + dTDP 1-ester with (6R)-5,6-dihydro-4-hydroxy-6-methyl-5-oxo-2H-pyran
  dTDP-(2R,6S)-6-hydroxy-2-methyl-3-oxo-3,6-dihydro-2H-pyran-4-olate 3-ketoreductase (dTDP-4-dehydro-2,6-dideoxy-alpha-D-allose-forming), rxn37171; EC 1.17.1.-; dG'0 2.2 +/- 0.4 kcal/mol (eQuilibrator); MetaCyc RXN-12940
H2O + NADP + 3-Hydroxyquinaldic acid <=> NADPH + H+ + 3-hydroxykynurenate
  unnamed reaction, rxn41522; EC 1.17.1.-; dG'0 7.7 +/- 0.5 kcal/mol (eQuilibrator); MetaCyc RXN-17143
H2O + NAD + CDP-4-dehydro-3,6-dideoxy-D-glucose <=> NADH + H+ + CDP-4-dehydro-6-deoxy-D-glucose
  CDP-4-dehydro-3,6-dideoxy-D-glucose:NAD+ 3-oxydoreductase, rxn02432; EC 1.17.1.1; KEGG R03391; MetaCyc 1.17.1.1-RXN; BiGG CDPDDGR; Rhea 19653, 19654, 19655, 19656; also called CDP-4-dehydro-3,6-dideoxy-D-glucose:NAD(P)+ 3-oxidoreductase; CDP-4-dehydro-6-deoxyglucose reductase; CDP-4-keto-6-deoxy-D-glucose-3-dehydrogenase system; CDP-4-keto-6-deoxyglucose reductase
H2O + NADP + CDP-4-dehydro-3,6-dideoxy-D-glucose <=> NADPH + H+ + CDP-4-dehydro-6-deoxy-D-glucose
  CDP-4-dehydro-3,6-dideoxy-D-glucose:NADP+ 3-oxydoreductase, rxn02433; EC 1.17.1.1; KEGG R03392; MetaCyc 1.17.1.1-RXN; Rhea 19657, 19658, 19659, 19660; also called CDP-4-dehydro-3,6-dideoxy-D-glucose:NAD(P)+ 3-oxidoreductase; CDP-4-dehydro-6-deoxyglucose reductase; CDP-4-keto-6-deoxy-D-glucose-3-dehydrogenase system; CDP-4-keto-6-deoxyglucose reductase
H2O + CDP-4-dehydro-3,6-dideoxy-D-glucose + NAD-P-OR-NOP <=> H+ + CDP-4-dehydro-6-deoxy-D-glucose + NADH-P-OR-NOP
  cytidine diphosphate 4-keto-6-deoxy-D-glucose-3-dehydrogenase, rxn17146; EC 1.17.1.1; MetaCyc 1.17.1.1-RXN; also called CDP-4-dehydro-3,6-dideoxy-D-glucose:NAD(P)+ 3-oxidoreductase; CDP-4-dehydro-6-deoxyglucose reductase; CDP-4-keto-6-deoxy-D-glucose-3-dehydrogenase system; CDP-4-keto-6-deoxyglucose reductase
NADPH + H+ + 1-Hydroxy-2-methyl-2-butenyl 4-diphosphate => H2O + NADP + Isopentenyldiphosphate
  isopentenyl-diphosphate:NAD(P)+ oxidoreductase, rxn04113; EC 1.17.1.2; KEGG R05884; MetaCyc ISPH2-RXN; also called (E)-4-hydroxy-3-methylbut-2-en-1-yl diphosphate reductase; 4-hydroxy-3-methylbut-2-enyl diphosphate reductase; HMBPP reductase; IspH
NADPH + H+ + 1-Hydroxy-2-methyl-2-butenyl 4-diphosphate => H2O + NADP + DMAPP
  dimethyallyl diphosphate:NADP+ oxidoreductase, rxn04996; EC 1.17.1.2; KEGG R07219; MetaCyc RXN0-884; also called (E)-4-hydroxy-3-methylbut-2-en-1-yl diphosphate reductase; 4-hydroxy-3-methylbut-2-enyl diphosphate reductase; HMBPP reductase; IspH
NADH + H+ + 1-Hydroxy-2-methyl-2-butenyl 4-diphosphate => H2O + NAD + DMAPP
  R08210, rxn08352; EC 1.17.1.2; KEGG R08210; MetaCyc RXN0-884; BiGG DMPPS; also called (E)-4-hydroxy-3-methylbut-2-en-1-yl diphosphate reductase; 1-hydroxy-2-methyl-2-(E)-butenyl 4-diphosphate reductase (dmpp); 1-hydroxy-2-methyl-2--E-butenyl4-diphosphatereductase(dmpp); 4-hydroxy-3-methylbut-2-enyl diphosphate reductase
NADH + H+ + 1-Hydroxy-2-methyl-2-butenyl 4-diphosphate => H2O + NAD + Isopentenyldiphosphate
  isopentenyl-diphosphate:NAD+ oxidoreductase, rxn08756; EC 1.17.1.2; KEGG R08209; MetaCyc ISPH2-RXN; BiGG IPDPS; also called (E)-4-hydroxy-3-methylbut-2-en-1-yl diphosphate reductase; 1-hydroxy-2-methyl-2-(E)-butenyl 4-diphosphate reductase (ipdp); 1-hydroxy-2-methyl-2--E-butenyl4-diphosphatereductase(ipdp); 4-hydroxy-3-methylbut-2-enyl diphosphate reductase
H2O + Isopentenyldiphosphate + NAD-P-OR-NOP <=> H+ + 1-Hydroxy-2-methyl-2-butenyl 4-diphosphate + NADH-P-OR-NOP
  (E)-4-hydroxy-3-methylbut-2-en-1-yl diphosphate reductase, rxn19954; EC 1.17.1.2; MetaCyc ISPH2-RXN; also called 4-hydroxy-3-methylbut-2-enyl diphosphate reductase; HMBPP reductase; IspH; LytB
H2O + Isopentenyldiphosphate + NAD-P-OR-NOP <=> H+ + 1-Hydroxy-2-methyl-2-butenyl 4-diphosphate + NADH-P-OR-NOP
  (E)-4-hydroxy-3-methylbut-2-en-1-yl diphosphate reductase, rxn19955; EC 1.17.1.2; MetaCyc ISPH2-RXN; also called 4-hydroxy-3-methylbut-2-enyl diphosphate reductase; HMBPP reductase; IspH; LytB; obsolete duplicate of rxn19954
NADPH + H+ + 1-Hydroxy-2-methyl-2-butenyl 4-diphosphate => H2O + NADP + Isopentenyldiphosphate
  (E)-4-hydroxy-3-methylbut-2-en-1-yl diphosphate reductase, rxn19956; EC 1.17.1.2; KEGG R05884; MetaCyc ISPH2-RXN; also called 4-hydroxy-3-methylbut-2-enyl diphosphate reductase; HMBPP reductase; IspH; LytB; obsolete duplicate of rxn04113
NADH + H+ + 1-Hydroxy-2-methyl-2-butenyl 4-diphosphate => H2O + NAD + Isopentenyldiphosphate
  (E)-4-hydroxy-3-methylbut-2-en-1-yl diphosphate reductase, rxn19957; EC 1.17.1.2; KEGG R08209; MetaCyc ISPH2-RXN; BiGG IPDPS; also called 1-hydroxy-2-methyl-2-(E)-butenyl 4-diphosphate reductase (ipdp); 1-hydroxy-2-methyl-2--E-butenyl4-diphosphatereductase(ipdp); 4-hydroxy-3-methylbut-2-enyl diphosphate reductase; HMBPP reductase; obsolete duplicate of rxn08756
H2O + DMAPP + NAD-P-OR-NOP <=> H+ + 1-Hydroxy-2-methyl-2-butenyl 4-diphosphate + NADH-P-OR-NOP
  (E)-4-hydroxy-3-methylbut-2-en-1-yl diphosphate reductase, rxn26478; EC 1.17.1.2; MetaCyc RXN0-884; also called 4-hydroxy-3-methylbut-2-enyl diphosphate reductase; HMBPP reductase; IspH; LytB
H2O + DMAPP + NAD-P-OR-NOP <=> H+ + 1-Hydroxy-2-methyl-2-butenyl 4-diphosphate + NADH-P-OR-NOP
  (E)-4-hydroxy-3-methylbut-2-en-1-yl diphosphate reductase, rxn26479; EC 1.17.1.2; MetaCyc RXN0-884; also called 4-hydroxy-3-methylbut-2-enyl diphosphate reductase; HMBPP reductase; IspH; LytB; obsolete duplicate of rxn26478
NADPH + H+ + 1-Hydroxy-2-methyl-2-butenyl 4-diphosphate => H2O + NADP + DMAPP
  (E)-4-hydroxy-3-methylbut-2-en-1-yl diphosphate reductase, rxn26480; EC 1.17.1.2; KEGG R07219; MetaCyc RXN0-884; also called 4-hydroxy-3-methylbut-2-enyl diphosphate reductase; HMBPP reductase; IspH; LytB; obsolete duplicate of rxn04996
NADH + H+ + 1-Hydroxy-2-methyl-2-butenyl 4-diphosphate => H2O + NAD + DMAPP
  (E)-4-hydroxy-3-methylbut-2-en-1-yl diphosphate reductase, rxn26481; EC 1.17.1.2; KEGG R08210; MetaCyc RXN0-884; BiGG DMPPS; also called 1-hydroxy-2-methyl-2-(E)-butenyl 4-diphosphate reductase (dmpp); 1-hydroxy-2-methyl-2--E-butenyl4-diphosphatereductase(dmpp); 4-hydroxy-3-methylbut-2-enyl diphosphate reductase; HMBPP reductase; obsolete duplicate of rxn08352
H2O + 2 H+ + Isopentenyldiphosphate + NAD-P-OR-NOP <=> NADH-P-OR-NOP + (E)-4-hydroxy-3-methylbut 2-en-1-yl diphosphate
  4-hydroxy-3-methylbut-2-enyl diphosphate reductase, rxn27475; EC 1.17.1.2
H2O + NAD(P) + IPP <=> (E)-4-hydroxy-3-methylbut 2-en-1-yl diphosphate + NAD(P)H
  4-hydroxy-3-methylbut-2-enyl diphosphate reductase, rxn27478; EC 1.17.1.2; not balanced as written (CPDFORMERROR)
H2O + NADP + 2 H+ + Isopentenyldiphosphate <=> NADPH + (E)-4-hydroxy-3-methylbut 2-en-1-yl diphosphate
  4-hydroxy-3-methylbut-2-enyl diphosphate reductase, rxn38843; EC 1.17.1.2
H2O + NAD + 2 H+ + Isopentenyldiphosphate <=> NADH + (E)-4-hydroxy-3-methylbut 2-en-1-yl diphosphate
  4-hydroxy-3-methylbut-2-enyl diphosphate reductase, rxn38844; EC 1.17.1.2
H2O + NADP + 2 H+ + Isopentenyldiphosphate <=> NADPH + (E)-4-hydroxy-3-methylbut 2-en-1-yl diphosphate
  4-hydroxy-3-methylbut-2-enyl diphosphate reductase, rxn38850; EC 1.17.1.2; obsolete duplicate of rxn38843
H2O + NAD + 2 H+ + Isopentenyldiphosphate <=> NADH + (E)-4-hydroxy-3-methylbut 2-en-1-yl diphosphate
  4-hydroxy-3-methylbut-2-enyl diphosphate reductase, rxn38851; EC 1.17.1.2; obsolete duplicate of rxn38844
NADPH + H+ + Resivit => H2O + NADP + Cianidanol
  (2R,3S)-catechin:NADP+ 4-oxidoreductase, rxn04387; EC 1.17.1.3; dG'0 -13.2 +/- 0.4 kcal/mol (eQuilibrator); KEGG R06532; MetaCyc RXN-1484; Rhea 10616, 10617, 10618, 10619; also called leucoanthocyanidin reductase; leucocyanidin reductase
NADPH + H+ + Leucodelphinidin => H2O + NADP + (+)-Gallocatechin
  (2R,3S)-catechin:NADP+ 4-oxidoreductase, rxn04388; EC 1.17.1.3; dG'0 -13.2 +/- 0.4 kcal/mol (eQuilibrator); KEGG R06533; MetaCyc RXN-9720; also called (2R,3S)-gallocatechin:NADP+ 4-oxidoreductase
NADPH + H+ + cis-3,4-Leucopelargonidin => H2O + NADP + Afzelechin
  (2R,3S)-catechin:NADP+ 4-oxidoreductase, rxn04466; EC 1.17.1.3; dG'0 -13.2 +/- 0.4 kcal/mol (eQuilibrator); KEGG R06615; MetaCyc RXN-1481; also called (2R,3S)-afzelechin:NADP+ 4-oxidoreductase
NADPH + IdB 1027 <=> H2O + NADP + (-)-Epicatechin
  RXN-9725.c, rxn25790; EC 1.17.1.3; MetaCyc RXN-9725; not balanced as written (MI:H:6/O:1|CI:2)
H2O + NAD + HYXN <=> NADH + H+ + XAN
  hypoxanthine:NAD+ oxidoreductase, rxn01297; EC 1.17.1.4; KEGG R01768; MetaCyc RXN-7682; BiGG HXAND, XANDa; Rhea 24670, 24671, 24672, 24673; also called Xanthine:NAD+ oxidoreductase; hypoxanthine dehydrogenase
H2O + NAD + HYXN <=> NADH + H+ + XAN
  hypoxanthine:NAD+ oxidoreductase, rxn32917; EC 1.17.1.4; KEGG R01768; MetaCyc RXN-7682; BiGG HXAND, XANDa; Rhea 24670, 24671, 24672, 24673; also called Xanthine:NAD+ oxidoreductase; hypoxanthine dehydrogenase; obsolete duplicate of rxn01297
H2O + NADP + Niacin <=> NADPH + H+ + 6-Hydroxynicotinate
  nicotinate:NADP+ 6-oxidoreductase (hydroxylating), rxn01261; EC 1.17.1.5; KEGG R01720; MetaCyc RXN-7637; Rhea 12236, 12237, 12238, 12239; also called nicotinate dehydrogenase; nicotinate hydroxylase; nicotinic acid hydroxylase
H2O + NADP + 3-Oxo-5,6-dehydrosuberyl-CoA semialdehyde => NADPH + 2 H+ + 3-Oxo-5,6-dehydrosuberyl-CoA
  3-oxo-5,6-dehydrosuberyl-CoA semialdehyde:NADP+ oxidoreductase, rxn16661; EC 1.17.1.7, 1.2.1.91; dG'0 -10.1 +/- 0.4 kcal/mol (eQuilibrator); KEGG R09820; MetaCyc RXNMETA-12672; also called 3-oxo-5,6-dehydrosuberyl-CoA semialdehyde dehydrogenase; paaZ (gene name)
NADH + H+ + (2S,4S)-4-Hydroxy-2,3,4,5-tetrahydrodipicolinate => H2O + NAD + tetrahydrodipicolinate
  2,3,4,5-tetrahydrodipicolinate:NAD+ 4-oxidoreductase, rxn39451; EC 1.17.1.8; dG'0 -13.3 +/- 0.4 kcal/mol (eQuilibrator); KEGG R04198; Rhea 35323, 35324, 35325, 35326
H2O + tetrahydrodipicolinate + NAD-P-OR-NOP <=> H+ + (2S,4S)-4-Hydroxy-2,3,4,5-tetrahydrodipicolinate + NADH-P-OR-NOP
  unnamed reaction, rxn44123; EC 1.17.1.8; MetaCyc RXN-14014
NAD + Formate <=> NADH + CO2
  Formate:NAD+ oxidoreductase, rxn00371; EC 1.17.1.9, 1.2.1.2; KEGG R00519; MetaCyc 1.2.1.2-RXN; BiGG FDH, FDH1, FDHr, YPL275W, YPL276W; Rhea 15985, 15986, 15987, 15988; also called FDH I; FDH II; Formate dehydrogenase 1; N-FDH
NAD + Formate <=> NADH + CO2
  formate dehydrogenase (FDH), rxn31215; EC 1.17.1.9, 1.2.1.2; KEGG R00519; MetaCyc 1.2.1.2-RXN; BiGG FDH, FDH1, FDHr, YPL275W, YPL276W; Rhea 15985, 15986, 15987, 15988; also called FDH I; FDH II; Formate dehydrogenase 1; Formate:NAD+ oxidoreductase; obsolete duplicate of rxn00371, rxn33324, rxn33328
NAD + Formate <=> NADH + CO2
  NAD+ oxidoreductase, rxn33324; EC 1.17.1.9, 1.2.1.2; KEGG R00519; MetaCyc 1.2.1.2-RXN; BiGG FDH, FDH1, FDHr, YPL275W, YPL276W; Rhea 15985, 15986, 15987, 15988; also called FDH I; FDH II; Formate dehydrogenase 1; Formate:NAD+ oxidoreductase; obsolete duplicate of rxn00371, rxn31215, rxn33328
NAD + Formate <=> NADH + CO2
  NAD+ oxidoreductase, rxn33328; EC 1.17.1.9, 1.2.1.2; KEGG R00519; MetaCyc 1.2.1.2-RXN; BiGG FDH, FDH1, FDHr, YPL275W, YPL276W; Rhea 15985, 15986, 15987, 15988; also called FDH I; FDH II; Formate dehydrogenase 1; Formate:NAD+ oxidoreductase; obsolete duplicate of rxn00371, rxn31215, rxn33324
NADP + Formate <=> NADPH + CO2
  formate:NADP+ oxidoreductase, rxn00103; EC 1.17.1.10, 1.2.1.43; KEGG R00134; MetaCyc FORMATE-DEHYDROGENASE-NADP+-RXN; Rhea 12000, 12001, 12002, 12003; also called Formate dehydrogenase (NADP+); NADP-dependent formate dehydrogenase; formate dehydrogenase (NADP); formate dehydrogenase (NADP+)
NADPH + CO2 <=> NADP + Formate
  Formate dehydrogenase (NADP+), rxn33750; EC 1.17.1.10, 1.2.1.43; KEGG R00134; MetaCyc FORMATE-DEHYDROGENASE-NADP+-RXN; Rhea 12000, 12001, 12002, 12003; also called Formate:NADP+ oxidoreductase; NADP-dependent formate dehydrogenase; formate dehydrogenase (NADP); formate:NADP+ oxidoreductase; obsolete duplicate of rxn00103
NAD + 2 Formate + 2 Oxidized-ferredoxins <=> NADH + 2 CO2 + H+ + 2 Reduced-ferredoxins
  unnamed reaction, rxn41785; EC 1.17.1.11; MetaCyc RXN-16835